CueR - Pasteurellales
Pasteurellales, RegPrecise 3

Biological process: Copper resistance
Effector: Copper ion, (Cu+)
Regulator family: MerR
Regulator type: Transcription factor
Regulation mode: activator (repressor)
Genomes: Haemophilus influenzae Rd KW20 (4 genes); Mannheimia succiniciproducens MBEL55E (3 genes); Haemophilus somnus 2336 (3 genes); Pasteurella multocida subsp. multocida str. Pm70 (2 genes); Actinobacillus succinogenes 130Z (2 genes); Actinobacillus pleuropneumoniae serovar 7 str. AP76 (4 genes); Haemophilus parasuis SH0165 (1 genes); Aggregatibacter aphrophilus NJ8700 (4 genes)
Most common sites: ACCTTTACATAAGGTTAAGGT, ACCTTAACCTTATGTAAAGGT, ACCTTGACCTAAGGGGAAGGT, ACCTTCCCCTTAGGTCAAGGT, ACCTTGCGTTAGGGTCAAGGA, ACCTTAACCCTAGGTTAAGCT

Regulated gene orthologs, most conserved first:
- cueR (Copper-responsive transcriptional regulator, MerR family): 7 of 8 genomes (HI0293, MS0886, HSM_1728, Asuc_1033, APP7_1312, HAPS_1832, NT05HA_0167)
- copA (Copper-translocating P-type ATPase (EC 3.6.3.4)): 5 of 8 genomes (HI0290, MS0888, Asuc_1034, APP7_1315, NT05HA_0170)
- copA0 (truncated copper-transporting P-type ATPase): 4 of 8 genomes (HI0292, MS0887, APP7_1314, NT05HA_0168)
- COG3019 (putative metal-binding protein): 3 of 8 genomes (HSM_1725, PM1939, APP7_1313)
- cueO (Multicopper oxidase): 2 of 8 genomes (HSM_1726, PM1938)
